# 3-Hydroxy-5-methoxy-6-prenylstilbene-2-carboxylic acid
KEGG compound C10264

Properties
* Formula: C21H22O4
* Exact mass: 338.1518
* Mol weight: 338.40

Classification
* Lipids > PK  Polyketides > PK13 Aromatic polyketides > PK1309 Diphenyl ethers, biphenyls, dibenzyls and stilbenes
* Phytochemical compounds > Shikimate / acetate-malonate pathway derived compounds > Stilbenoids > Stilbenes

Cross-references
* CAS: 87402-83-3
* PubChem: 12450
* ChEBI: 28152
* LIPIDMAPS: LMPK13090009
* KNApSAcK: C00002885
* NIKKAJI: J2.772.134F
